2-phosphoglycolate salvage (SEED subsystem)

Functional roles, each with the reactions it catalyses.

Phosphoglycolate phosphatase (EC 3.1.3.18)
  rxn00980: H2O + 2-Phosphoglycolate => Phosphate + Glycolate
Ribulose-phosphate 3-epimerase (EC 5.1.3.1)
  rxn01116: D-Ribulose5-phosphate <=> D-Xylulose5-phosphate

Class: DNA Metabolism > DNA repair